A glycan

Properties
- Composition: (Fuc3NBuOH)1 (Gal)2 (GalNAc)3 (*)2

This glycan is (Fuc3NBuOH)1 (Gal)2 (GalNAc)3 (*)2.
KEGG glycan G12750

Comment
- Fuc3NBuOH:3-[(R)-3-hydroxybutyramido]-3,6-dideoxy-D-galactose

References
- Vinogradov EV et al. Structural and serological characterisation of two O-specific polysaccharides of Acinetobacter. Eur J Biochem 239:602-10 (1996) PMID:8774703
